Compound: 5beta-Cholestan-3-one
KEGG compound C03091
Also called: Coprostan-3-one

## Properties
- Formula: C27H46O
- Exact mass: 386.3549
- Mol weight: 386.65

## Reactions
- 5beta-Cholestan-3-one + NADP+ <=> Cholest-4-en-3-one + NADPH + H+ (R02609, EC 1.3.1.3)

## Classification
- Lipids > ST  Sterol lipids > ST01 Sterols > ST0101 Cholesterol and derivatives

## Cross-references
- CAS: 601-53-6
- PubChem: 5989
- ChEBI: 16074
- LIPIDMAPS: LMST01010205
- J-GLOBAL: J39.845D
